Adrenomedullin-CALCRL-Gs-RAMP2 complex
Homo sapiens, CORUM

Adrenomedullin (AM) and calcitonin gene-related peptide (CGRP) receptors are critically important for metabolism, vascular tone, and inflammatory response. AM receptors are also required for normal lymphatic and blood vascular development and angiogenesis. They play a pivotal role in embryo implantation and fertility and can provide protection against hypoxic and oxidative stress. CGRP and AM receptors are heterodimers of the calcitonin receptor-like receptor (CLR) and receptor activity-modifying protein 1 (RAMP1) (CGRPR), as well as RAMP2 or RAMP3 (AM1R and AM2R, respectively) (PMID: 32296767). Adrenomedullin (AM), a potent vasodilator peptide hormone, is essential for normal physiology and development, with transgenic knockout of the peptide causing embryologic lethality. It is required for normal lymphatic and blood vascular development and angiogenesis. It plays a pivotal role in embryo implantation and fertility and provides protection against hypoxic and oxidative stress (PMID: 32296767). Pro-adrenomedullin is posttranslationally cleaved into two peptides, the peptide in this complex is adrenomedullin.

Synonyms: Adrenomedullin-CALCRL-Gs heterotrimer-RAMP2 complex; ADM-CALCRL-GNAS-GNB1-GNG2-RAMP2
Functions: angiogenesis; response to hypoxia; vasculature development; response to oxidative stress; G protein-coupled receptor signaling pathway; embryo implantation; vasodilation
Disease: Experimental manipulation of adrenomedullin (AM) levels or AM receptor activity is indicative of protective roles in hypertension, myocardial infarction, and inflammatory disease, while AM peptides can also promote cancer growth and metastasis (PMID: 32296767).
Cell line: in vitro
Purification: electron microscopy
Reference: PMID 32296767

Subunits (6):
- ADM (adrenomedullin): Pro-adrenomedullin
- CALCRL (calcitonin receptor like receptor): Calcitonin gene-related peptide type 1 receptor
- GNAS (GNAS complex locus): Guanine nucleotide-binding protein G(s) subunit alpha isoforms short
- GNB1 (G protein subunit beta 1): Guanine nucleotide-binding protein G(I)/G(S)/G(T) subunit beta-1
- GNG2 (G protein subunit gamma 2): Guanine nucleotide-binding protein G(I)/G(S)/G(O) subunit gamma-2
- RAMP2 (receptor activity modifying protein 2): Receptor activity-modifying protein 2
